SLC1A6
Type: protein
Organism: Homo sapiens
Identifier: P48664
Protein name: Excitatory amino acid transporter 4

Curated causal relations that act on it:
1. RORA (Nuclear receptor ROR-alpha) increases the expression of SLC1A6 by transcriptional regulation.
  Evidence (PMID 19381306; Mus musculus, cerebellar Purkinje cell): RORα regulates the expression of several genes in Purkinje cells. RORα becomes highly expressed in postmitotic Purkinje cells. It regulates their maturation, particularly dendritic differentiation. Dendritogenesis and the expression of several genes, including Shh, Itpr1, Pcp4, Calb1, Pcp2, and Slc1a6, normally expressed in mature Purkinje cells, are inhibited in RORα-deficient mice.
2. CAV1 (Caveolin-1) down-regulates the activity of SLC1A6 by binding.
  Evidence (PMID 26690923; Homo sapiens, neuron): EAAT3 has previously been shown to form complexes with caveolin-1, a major component of caveolae, which participate in the regulation of transport proteins. The present study explored the impact of caveolin-1 on electrogenic transport by excitatory amino acid transporter isoforms EAAT1-4. caveolin-1 is a powerful negative regulator of the excitatory glutamate transporters EAAT1, EAAT2, EAAT3, and EAAT4. Caveolin-1 has been shown to form complexes with the excitatory amino acid transporter EAAT3 (EAAC1) (Gonzalez et al. 2007) and may thus modify the EAAT isoforms by direct interaction with the carriers.